gamma-Tocopherol
Salmo salar, Comparative Toxicogenomics Database, MeSH D024504

Effects on cell and tissue processes:
- [Dichlorodiphenyl Dichloroethylene affects vitamin E metabolic process] which results in increased abundance of gamma-Tocopherol, in Hepatocytes, Cells, Cultured (PMID 29148584)
